Reaction: NADH + H+ + O2 + m-Methylbenzoate <-> NAD+ + 1,6-Dihydroxy-5-methylcyclohexa-2,4-dienecarboxylate (SABIO-RK)